Reaction: 2-Heptyl-3-hydroxy-quinolone + Oxygen <=> N-Octanoylanthranilate + CO
KEGG reaction R13727

## Equation
2-Heptyl-3-hydroxy-quinolone + Oxygen <=> N-Octanoylanthranilate + CO

## Substrate-product pairs
* 2-Heptyl-3-hydroxy-quinolone / N-Octanoylanthranilate (RC03613)

## Pathways
* Phenazine biosynthesis (map00405)
* Metabolic pathways (map01100)
* Biosynthesis of secondary metabolites (map01110)

## Modules
* PQS (Pseudomonas quinolone signal) degradation, HHQ => PQS => anthranilate (M01066)

## Enzymes
* (EC 1.13.11.-)

## Orthologs
* 2-heptyl-3-hydroxy-4(1H)-quinolone dioxygenase (aqdC, K29172)

## Comment
* 2-heptyl-3-hydroxy-4(1H)-quinolone dioxygenase

## References
* Birmes FS et al. Mycobacterium abscessus subsp. abscessus Is Capable of Degrading Pseudomonas  aeruginosa Quinolone Signals. Front Microbiol 8:339 (2017) PMID:28303132
